MNXR111967: R08422

Reaction: (E)-cinnamate + 1-piperideine = (-)-Sedamine
Not balanced or not checked.
Compounds:
- (E)-cinnamate (MNXM1371727; chebi:15669), C9H7O2, charge -1, SMILES O=C([O-])/C=C/C1=CC=CC=C1
- 1-piperideine (MNXM1438; chebi:144897), C5H10N, charge 1, SMILES C1=[NH+]CCCC1
- (-)-Sedamine (MNXM9368; chebi:116), C14H21NO, charge 0, SMILES CN1CCCC[C@H]1C[C@H](O)C1=CC=CC=C1

The same reaction in each source database:
- KEGG R08422: Piperideine + trans-Cinnamate <=> (-)-Sedamine
- ModelSEED rxn12072 (R08422): (E)-Cinnamate + Piperideine = (-)-Sedamine
